# PIM1 (Pim-1 proto-oncogene, serine/threonine kinase)

Organism: Homo sapiens
Source: PhosphoSitePlus regulatory sites

Modified sites with a known effect (2):
- S65 phosphorylation: HSHSPRHsLRHSPGS | function: protein stabilization; enzymatic activity, induced | process: cell growth, induced; apoptosis, inhibited | PMID 30017192
- K169 sumoylation: GVLHRDIkDENILID | domain Pkinase | function: protein degradation; ubiquitination; enzymatic activity, induced | PMID 28620180

Protein type: EC 2.7.11.1; KINASE; Kinase, protein; Oncoprotein; Protein kinase, CAMK; Protein kinase, Ser/Thr (non-receptor)
UniProt: P11309-2
